Organism: Staphylococcus aureus subsp. aureus USA300_TCH1516
Source: Abasy Atlas

Targets (178):
- queA (USA300HOU_1639), S-adenosylmethionine:tRNA ribosyltransferase-isomerase
- Sauraur_010100014288, hypothetical protein
- USA300HOU_0022, beta-lactamase
- Sauraur_010100006926, CDP-glycerol glycerophosphotransferase
- Sauraur_010100004132, alpha-hemolysin
- Sauraur_010100006591, RpiR family transcriptional regulator
- USA300HOU_2326, ESS family glutamate:sodium (Na+) symporter
- USA300HOU_2124, hypothetical protein
- USA300HOU_0096, hypothetical protein
- USA300HOU_2035, accessory gene regulator protein A
- Sauraur_010100006451, aldehyde dehydrogenase (NAD(+))
- Sauraur_010100005242, possible PnaS family phosphate:sodium (Na+) symporter
- Sauraur_010100006121, ESAT-6 family virulence protein
- Sauraur_010100006516, possible holo-
- Sauraur_010100001519, micrococcal nuclease A
- USA300HOU_0122, immunoglobulin G binding protein A
- USA300HOU_1230, MIP family major intrinsic protein channel protein
- Sauraur_010100002280, hypothetical protein
- USA300HOU_0734, 6-pyruvoyltetrahydropterin synthase
- Sauraur_010100015367, carbamoyl-phosphate synthase (glutamine-hydrolyzing), small subunit
- USA300HOU_0226, hypothetical protein
- USA300HOU_1343, hypothetical protein
- lrgB (USA300HOU_0274), antiholin-like protein LrgB
- USA300HOU_2702, hypothetical protein
- USA300HOU_0181, aldehyde dehydrogenase (NAD(+))
- Sauraur_010100013453, formimidoylglutamase
- Sauraur_010100006586, possible PTS family sucrose porter component IIBC
- Sauraur_010100010536, glutamate dehydrogenase
- USA300HOU_0833, hypothetical protein
- lrgA (USA300HOU_0273), murein hydrolase regulator LrgA
- USA300HOU_2131, hypothetical protein
- Sauraur_010100014468, NADH dehydrogenase (ubiquinone)
- Sauraur_010100010006, capsular polysaccharide synthesis enzyme Cap5J
- USA300HOU_1192, di-trans, poly-cis-decaprenylcistransferase
- Sauraur_010100002450, squalene synthase
- rocA (USA300HOU_2549), 1-pyrroline-5-carboxylate dehydrogenase
- Sauraur_010100004937, formate--tetrahydrofolate ligase
- Sauraur_010100008140, FtsW/RodA/SpoVE family cell division protein
- Sauraur_010100007188, MIP family major intrinsic protein channel protein
- USA300HOU_1756, proline dehydrogenase
- USA300HOU_2638, immunodominant antigen B
- Sauraur_010100014603, hypothetical protein
- Sauraur_010100002485, 1-pyrroline-5-carboxylate dehydrogenase
- USA300HOU_1209, GntR family transcriptional regulator
- fhs (USA300HOU_1721), formate--tetrahydrofolate ligase
- Sauraur_010100013823, hypothetical protein
- USA300HOU_0193, holo-[acyl-carrier-protein] synthase
- USA300HOU_2654, serine-threonine rich protein
- USA300HOU_2655, hypothetical protein
- USA300HOU_1268, thermonuclease
- USA300HOU_2147, transcriptional antiterminator
- Sauraur_010100011752, hypothetical protein
- USA300HOU_0997, bifunctional N-acetylmuramoyl-L-alanine amidase/mannosyl-glycoprotein endo-beta-N-acetylglucosaminidase
- prfA (USA300HOU_2106), peptide chain release factor 1
- Sauraur_010100008675, possible 6-pyruvoyltetrahydropterin synthase
- sdhB1, succinate dehydrogenase iron-sulfur subunit
- USA300HOU_0994, I57 family staphostatin B
- Sauraur_010100008170, glycosyltransferase
- Sauraur_010100014670, possible bacteriophage infection protein
- USA300HOU_1212, short chain dehydrogenase
- Sauraur_010100001439, beta-lactamase
- Sauraur_010100001928, phosphomethylpyrimidine kinase
- Sauraur_010100007448, S-adenosylmethionine synthetase
- metK (USA300HOU_1777), S-adenosylmethionine synthetase
- USA300HOU_0458, hypothetical protein
- Sauraur_010100001644, hypothetical protein
- Sauraur_010100010226, I57 family staphostatin B
- USA300HOU_2556, squalene synthase
- Sauraur_010100007960, hypothetical membrane protein
- splD (USA300HOU_1803), serine protease SplD
- splF (USA300HOU_1801), serine protease SplF
- USA300HOU_2645, isochorismatase hydrolase
- USA300HOU_1561, hypothetical protein
- USA300HOU_2490, fibronectin-binding protein B
- USA300HOU_2491, fibronectin-binding protein A
- USA300HOU_2643, bacteriophage infection protein
- USA300HOU_0671, glycerone kinase
- USA300HOU_2492, GntP family gluconate:proton (H+) symporter
- USA300HOU_0917, glutamate dehydrogenase
- USA300HOU_0916, ornithine--oxo-acid transaminase
- USA300HOU_1862, hypothetical protein
- Sauraur_010100004782, gamma hemolysin component C
- Sauraur_010100008905, transcriptional antiterminator
- Sauraur_010100004712, response regulator
- USA300HOU_2442, major facilitator superfamily chloramphenicol:cation symporter
- USA300HOU_nc0020
- Sauraur_010100014660, possible isochorismatase hydrolase
- Sauraur_010100012324, putative ferrichrome-binding lipoprotein precursor
- USA300HOU_0116, PnaS family phosphate:sodium (Na+) symporter
- USA300HOU_0115, major facilitator transporter
- hutG (USA300HOU_2314), formimidoylglutamase
- Sauraur_010100012419, murein hydrolase regulator LrgB
- USA300HOU_2354, acetyltransferase
- Sauraur_010100008980, hypothetical membrane protein
- USA300HOU_0572, hypothetical protein
- USA300HOU_1318, M3 family oligoendopeptidase F
- USA300HOU_0172, capsular polysaccharide biosynthesis protein Cap5J
- USA300HOU_1316, oligopeptide ABC transporter membrane protein
- USA300HOU_2671, triacylglycerol lipase
- Sauraur_010100007543, hypothetical protein
- Sauraur_010100011772, oligopeptide transporter membrane permease domain
- USA300HOU_2551, hypothetical protein
- mutL (USA300HOU_1228), DNA mismatch repair protein MutL
- Sauraur_010100013243, hypothetical protein
- Sauraur_010100005996, hypothetical membrane protein
- Sauraur_010100002475, hypothetical protein
- Sauraur_010100007178, DNA mismatch repair protein MutL
- Sauraur_010100013083, phosphoribosylformylglycinamidine cyclo-ligase
- Sauraur_010100004467, accessory gene regulator protein A
- Sauraur_010100007063, hypothetical protein
- USA300HOU_0289, peptidoglycan hydrolase
- Sauraur_010100004702, isocitrate dehydrogenase (NADP(+))
- USA300HOU_0207, transcriptional regulator
- USA300HOU_0206, PTS family sucrose porter component IIBC
- USA300HOU_1564, DNA primase
- Sauraur_010100004867, proline dehydrogenase
- Sauraur_010100000169, immunoglobulin G binding protein A
- Sauraur_010100006081, M23 family lysostaphin
- USA300HOU_1309, methicillin resistance factor FemA
- Sauraur_010100006706, hypothetical protein
- USA300HOU_1787, hypothetical protein
- USA300HOU_0017, adenylosuccinate synthetase
- Sauraur_010100001549, adenylosuccinate synthase
- rpmH (USA300HOU_2717), 50S ribosomal protein L34
- USA300HOU_1099, alpha-hemolysin
- Sauraur_010100003547, di-trans, poly-cis-decaprenylcistransferase
- USA300HOU_2079, FtsW/RodA/SpoVE family cell division protein
- USA300HOU_0383, hypothetical protein
- Sauraur_010100013148, hypothetical protein
- Sauraur_010100015122, fibronectin-binding protein A
- Sauraur_010100005232, hypothetical protein
- Sauraur_010100012414, murein hydrolase regulator LrgA
- Sauraur_010100003142, hypothetical protein
- USA300HOU_2405, gamma hemolysin component B
- USA300HOU_2404, gamma hemolysin component C
- USA300HOU_2081, hypothetical protein
- Sauraur_010100000584, glyoxalase/bleomycin resistance protein/dioxygenase superfamily protein
- Sauraur_010100009736, hypothetical protein
- USA300HOU_2587, hypothetical protein
- Sauraur_010100002620, hypothetical protein
- purM (USA300HOU_1016), phosphoribosylaminoimidazole synthetase
- Sauraur_010100015687, carboxylesterase
- Sauraur_010100015682, general substrate transporter involved in chloramphenicol resistance
- Sauraur_010100004212, succinate dehydrogenase iron-sulfur subunit
- USA300HOU_0559, glycosyltransferase
- Sauraur_010100014735, transcriptional regulator
- Sauraur_010100012152, possible acetyltransferase
- Sauraur_010100006036, acetyltransferase, GNAT family protein
- USA300HOU_0297, hypothetical protein
- USA300HOU_0265, CDP-glycerol glycerophosphotransferase
- USA300HOU_2441, carboxylesterase
- USA300HOU_1379, hypothetical protein
- Sauraur_010100011392, S-adenosylmethionine:tRNA ribosyltransferase-isomerase
- USA300HOU_1131, lactoylglutathione lyase
- USA300HOU_1680, alkaline phosphatase synthesis transcriptional regulatory protein
- USA300HOU_1681, isocitrate dehydrogenase
- Sauraur_010100010266, autolysin
- Sauraur_010100008250, hypothetical protein
- Sauraur_010100007925, LPXTG-motif cell wall anchor domain
- Sauraur_010100014690, immunodominant antigen B
- Sauraur_010100014857, hypothetical protein
- USA300HOU_2118, acetyltransferase
- USA300HOU_2114, hypothetical protein
- Sauraur_010100011707, peptide chain release factor RF1
- Sauraur_010100008125, triacylglycerol lipase
- Sauraur_010100001878, hypothetical protein
- arcR (USA300HOU_2631), transcriptional regulator
- Sauraur_010100010541, ornithine--oxo-acid transaminase
- USA300HOU_0401, hypothetical protein
- Sauraur_010100009130, short chain dehydrogenase
- Sauraur_010100014862, hypothetical protein
- Sauraur_010100011812, methicillin resistance protein FemA
- Sauraur_010100007733, possible GntR family transcriptional regulator
- USA300HOU_1140, carbamoyl phosphate synthase small subunit
- USA300HOU_2266, iron (Fe+3) ABC transporter binding protein
- Sauraur_010100015107, putative gluconate permease
- USA300HOU_0457, NADH dehydrogenase subunit 5
- Sauraur_010100014932, fibronectin-binding protein B

Regulon: Sauraur_010100007903 regulon
